# C1y-C1y:O1a+*-*+O2x:C1y+O2x-C1y+O2x; O1a-O2x:*-C1y:C1y-C1y
KEGG reaction class RC02528 (atom-type changes at the reaction centre, the different atoms and the matched atoms)

Substrate-product pairs:
  Aflatoxin B1-exo-8,9-epoxide / Aflatoxin B1 diol
  Cyclobis-1,6-alpha-nigerosyl / alpha-Isomaltosyl-1,3-isomaltose

Reactions:
  Aflatoxin B1-exo-8,9-epoxide + H2O <=> Aflatoxin B1 diol (R09410)
  Cyclobis-1,6-alpha-nigerosyl + H2O <=> alpha-Isomaltosyl-1,3-isomaltose (R11789)

Pathways:
  Metabolism of xenobiotics by cytochrome P450 (rn00980)

Orthologs:
  microsomal epoxide hydrolase [EC:3.3.2.9] (K01253)
  1,3-alpha-isomaltosidase [EC:3.2.1.204] (K22307)
